Glycolysis in Salmonella typhimurium (strain LT2 / SGSC1412 / ATCC 700720)

Class: Carbohydrate degradation

Sub-pathway: D-glyceraldehyde 3-phosphate and glycerone phosphate from D-glucose
Step 2 of 4: Glucose-6-phosphate isomerase, gene pgi (STM4221), UniProt Q8ZKI4, EC 5.3.1.9
  alpha-D-glucose 6-phosphate = beta-D-fructose 6-phosphate [RHEA:11816]
  Location: Cytoplasm
  Function: Catalyzes the reversible isomerization of glucose-6-phosphate to fructose-6-phosphate.
  Evidence for the pathway: by sequence model
Step 3 of 4: ATP-dependent 6-phosphofructokinase, gene pfkA (STM4062), UniProt P65692, EC 2.7.1.11
  beta-D-fructose 6-phosphate + ATP = beta-D-fructose 1,6-bisphosphate + ADP + H(+) [RHEA:16109]
  Cofactors: Mg(2+)
  Regulation: Allosterically activated by ADP and other diphosphonucleosides, and allosterically inhibited by phosphoenolpyruvate.
  Location: Cytoplasm
  Function: Catalyzes the phosphorylation of D-fructose 6-phosphate to fructose 1,6-bisphosphate by ATP, the first committing step of glycolysis.
  Evidence for the pathway: by sequence model

Sub-pathway: D-glyceraldehyde 3-phosphate from glycerone phosphate
Step 1 of 1: Triosephosphate isomerase, gene tpiA (STM4081), UniProt Q8ZKP7, EC 5.3.1.1
  D-glyceraldehyde 3-phosphate = dihydroxyacetone phosphate [RHEA:18585]
  Location: Cytoplasm
  Evidence for the pathway: by sequence model

Sub-pathway: pyruvate from D-glyceraldehyde 3-phosphate
Step 1 of 5: Glyceraldehyde-3-phosphate dehydrogenase, gene gapA (STM1290), UniProt P0A1P0, EC 1.2.1.12
  D-glyceraldehyde 3-phosphate + phosphate + NAD(+) = (2R)-3-phospho-glyceroyl phosphate + NADH + H(+) [RHEA:10300]
  Location: Cytoplasm
  Function: Catalyzes the oxidative phosphorylation of glyceraldehyde 3-phosphate (G3P) to 1,3-bisphosphoglycerate (BPG) using the cofactor NAD. The first reaction step involves the formation of a hemiacetal intermediate between G3P and a cysteine residue, and this hemiacetal intermediate is then oxidized to a thioester, with concomitant reduction of NAD to NADH. The reduced NADH is then exchanged with the second NAD, and the thioester is attacked by a nucleophilic inorganic phosphate to produce BPG.
  Evidence for the pathway: curator inference
Step 2 of 5: Phosphoglycerate kinase, gene pgk (STM3069), UniProt P65702, EC 2.7.2.3
  (2R)-3-phosphoglycerate + ATP = (2R)-3-phospho-glyceroyl phosphate + ADP [RHEA:14801]
  Location: Cytoplasm
Step 3 of 5: 2,3-bisphosphoglycerate-dependent phosphoglycerate mutase, gene gpmA (STM0772), UniProt Q8ZQS2, EC 5.4.2.11
  (2R)-2-phosphoglycerate = (2R)-3-phosphoglycerate [RHEA:15901]
  Function: Catalyzes the interconversion of 2-phosphoglycerate and 3-phosphoglycerate.
  Evidence for the pathway: by sequence model
Step 3 of 5: Probable phosphoglycerate mutase GpmB, gene gpmB (STM4585), UniProt Q8ZJU8, EC 5.4.2.-
  (2R)-2-phosphoglycerate = (2R)-3-phosphoglycerate [RHEA:15901]
  Evidence for the pathway: by sequence model
Step 3 of 5: 2,3-bisphosphoglycerate-independent phosphoglycerate mutase, gene gpmI (STM3704), UniProt Q8ZL56, EC 5.4.2.12
  (2R)-2-phosphoglycerate = (2R)-3-phosphoglycerate [RHEA:15901]
  Cofactors: Mn(2+)
  Function: Catalyzes the interconversion of 2-phosphoglycerate and 3-phosphoglycerate.
  Evidence for the pathway: by sequence model
Step 4 of 5: Enolase, gene eno (STM2952), UniProt P64076, EC 4.2.1.11
  (2R)-2-phosphoglycerate => phosphoenolpyruvate + H2O [RHEA:10164] PMID:33245853
  Cofactors: Mg(2+)
  Location: Cytoplasm. Secreted. Cell surface
  Evidence for the pathway: by sequence model
Step 5 of 5: Pyruvate kinase II, gene pykA (STM1888), UniProt Q8ZNW0, EC 2.7.1.40
  phosphoenolpyruvate + ADP + H(+) => pyruvate + ATP [RHEA:18157] PMID:3297035
  Cofactors: Mg(2+), K(+)
  Regulation: Allosterically activated by AMP and by several sugar phosphates. Belongs to type II PK.
Step 5 of 5: Pyruvate kinase I, gene pykF (STM1378), UniProt P77983, EC 2.7.1.40
  phosphoenolpyruvate + ADP + H(+) => pyruvate + ATP [RHEA:18157] PMID:3297035
  Cofactors: Mg(2+), K(+)
  Regulation: Belongs to type I PK; fructose 1,6-bisphosphate-activated.
  Function: Catalyzes the formation of pyruvate in the last step of glycolysis, it is irreversible under physiological conditions. The reaction is critical for the control of metabolic flux in the second part of glycolysis.
